4-Methoxyflavanones (cpd22117) in ModelSEED biochemistry

formula C16H6O3R8, charge 0, mass 254.0; SMILES *c1cc2c(c(*)c1*)C(=O)C(*)C(c1c(*)c(*)c(OC)c(*)c1*)O2

MetaCyc 4-Methoxyflavanones

Formed in:
- S-Adenosyl-L-methionine + 4-Hydroxyflavanones <=> S-Adenosyl-homocysteine + H+ + 4-Methoxyflavanones (rxn23128, EC 2.1.1.231)
- S-Adenosyl-L-methionine + 4prime-Hydroxyflavanones <=> S-Adenosyl-homocysteine + H+ + 4-Methoxyflavanones (rxn43386)